# SIGLEC10
Type: protein
Organism: Homo sapiens
Identifier: Q96LC7
Protein name: Sialic acid-binding Ig-like lectin 10

Curated causal relations that act on it:
1. ITK (Tyrosine-protein kinase ITK/TSK) up-regulates SIGLEC10 by phosphorylation at Tyr667 (ESQEELHyATLNFPG), Tyr597 (RHSTILDyINVVPTA).
  Evidence (PMID 11733002; Homo sapiens): These results suggest that the tyrosines at positions 597 and 667, contained within itim-like motifs, are likely targets of phosphorylation by several classes of signaling molecules, including lck, jak3, and emt. The tyrosine located at position y691 was also contributing to the phosphorylation of the wild-type siglec tail by lck and jak3 kinases. Phosphorylation of the tyrosine located at position 667 in an itim motif appears to be necessary for the recruitment of shp-1 and partial recruitment of shp-2
  Evidence (PMID 11733002; Homo sapiens): These results suggest that the tyrosines at positions 597 and 667, contained within itim-like motifs, are likely targets of phosphorylation by several classes of signaling molecules, including lck, jak3, and emt. The tyrosine located at position y691 was also contributing to the phosphorylation of the wild-type siglec tail by lck and jak3 kinases. Y597 and y667 are likely involved in intracellular signaling
2. JAK3 (Tyrosine-protein kinase JAK3) up-regulates SIGLEC10 by phosphorylation at Tyr597 (RHSTILDyINVVPTA), Tyr667 (ESQEELHyATLNFPG).
  Evidence (PMID 11733002; Homo sapiens): These results suggest that the tyrosines at positions 597 and 667, contained within itim-like motifs, are likely targets of phosphorylation by several classes of signaling molecules, including lck, jak3, and emt. The tyrosine located at position y691 was also contributing to the phosphorylation of the wild-type siglec tail by lck and jak3 kinases. Y597 and y667 are likely involved in intracellular signaling
  Evidence (PMID 11733002; Homo sapiens): These results suggest that the tyrosines at positions 597 and 667, contained within itim-like motifs, are likely targets of phosphorylation by several classes of signaling molecules, including lck, jak3, and emt. The tyrosine located at position y691 was also contributing to the phosphorylation of the wild-type siglec tail by lck and jak3 kinases. Phosphorylation of the tyrosine located at position 667 in an itim motif appears to be necessary for the recruitment of shp-1 and partial recruitment of shp-2
3. LCK (Tyrosine-protein kinase Lck) up-regulates SIGLEC10 by phosphorylation at Tyr667 (ESQEELHyATLNFPG), Tyr597 (RHSTILDyINVVPTA).
  Evidence (PMID 11733002; Homo sapiens): These results suggest that the tyrosines at positions 597 and 667, contained within itim-like motifs, are likely targets of phosphorylation by several classes of signaling molecules, including lck, jak3, and emt. The tyrosine located at position y691 was also contributing to the phosphorylation of the wild-type siglec tail by lck and jak3 kinases. Phosphorylation of the tyrosine located at position 667 in an itim motif appears to be necessary for the recruitment of shp-1 and partial recruitment of shp-2
  Evidence (PMID 11733002; Homo sapiens): These results suggest that the tyrosines at positions 597 and 667, contained within itim-like motifs, are likely targets of phosphorylation by several classes of signaling molecules, including lck, jak3, and emt. The tyrosine located at position y691 was also contributing to the phosphorylation of the wild-type siglec tail by lck and jak3 kinases. Y597 and y667 are likely involved in intracellular signaling
4. JAK3 (Tyrosine-protein kinase JAK3) acts, with unknown effect, on SIGLEC10 by phosphorylation at Tyr691 (PKGTQADyAEVKFQ).
  Evidence (PMID 11733002; Homo sapiens): These results suggest that the tyrosines at positions 597 and 667, contained within itim-like motifs, are likely targets of phosphorylation by several classes of signaling molecules, including lck, jak3, and emt. The tyrosine located at position y691 was also contributing to the phosphorylation of the wild-type siglec tail by lck and jak3 kinases. however, it is not clear whether y691 is capable of binding sap or a similar protein. Future studies will attempt to elucidate the signaling activities associated with y691
5. LCK (Tyrosine-protein kinase Lck) acts, with unknown effect, on SIGLEC10 by phosphorylation at Tyr691 (PKGTQADyAEVKFQ).
  Evidence (PMID 11733002; Homo sapiens): These results suggest that the tyrosines at positions 597 and 667, contained within itim-like motifs, are likely targets of phosphorylation by several classes of signaling molecules, including lck, jak3, and emt. The tyrosine located at position y691 was also contributing to the phosphorylation of the wild-type siglec tail by lck and jak3 kinases. however, it is not clear whether y691 is capable of binding sap or a similar protein. Future studies will attempt to elucidate the signaling activities associated with y691